Pathway figure: Proposed model for Syk in mediating oxidative stress-induced calcium release
Paper: Suofu Qin’s work on studies of cell survival signaling in cancer and epithelial cells. Suofu Qin. World J Biol Chem. 2010 Dec 26;1(12):369-376. PMC3083942, F3
Possible Homo sapiens genes, matched automatically to the figure's text: LYN, SYK, BLNK, BTK

Caption: Proposed model for Syk in mediating oxidative stress-induced calcium release. Phosphorylation of Syk by Lyn and autophosphorylation is required for oxidative stress-induced activation of Syk. How Lyn senses oxidative stress in DT40 cells is currently unknown. Oxidative stress might inhibit tyrosine phosphatase, thereby activating Lyn; Activated Syk phosphorylates phospholipase Cγ2 (PLCγ2) and adaptor protein B cell linker protein (BLNK). Phosphorylated BLNK provides docking sites for PLCγ2 and Btk, enable Btk phosphorylates PLCγ2. Simultaneous phosphorylation of PLCγ2 by Syk and Btk is indispensable for oxidative stress-induced activation of PLCγ2; Activated PLCγ2 cleaves phosphatidylinositol 4,5-biphosphate, releases IP3, triggering Ca2+ release via binding to ryanodine receptor. Oxidative stress also activates PI3K pathway signaling through recruitment of p85 PI3K to the particulate fraction, producing phosphatidylinositol 3,4,5-trisphosphate that targets the activated PLCγ2 to its substrate site for maximal catalytic efficiency.
